superpathway of mycolate biosynthesis (part 2 of 3)

Organisms with evidence: Homo sapiens, Arabidopsis thaliana, Streptomyces venezuelae ATCC 10712, Saccharomyces cerevisiae, Mycobacterium tuberculosis H37Rv, Escherichia coli str. K-12 substr. MG1655, Brassica napus
Source: MetaCyc
The source copy stores no step order; order and directions below are inferred from shared metabolites.

Reactions in order (part 2 of 3):
82. a trans-delta2-cis-delta17-C36:2-[acp] + NADH + H+ => a cis-delta17-C36:1-[acp] + NAD+ (EC 1.3.1.118; RXN1G-962)
   enzyme: trans-delta2-cis-delta17-C36:2-[acp]:NADH+ oxidoreductase [Mycobacterium tuberculosis], encoded by inhA (Rv1484)
83. a cis-delta17-C36:1-[acp] + a malonyl-[acp] + H+ => a cis-delta19-3-oxo-C38:1-[acp] + a soluble [acyl-carrier protein] + CO2 (EC 2.3.1.293; RXN1G-1003)
   enzyme: cis-delta19-3-oxo-C38:1-[acyl-carrier protein] synthase [Mycobacterium tuberculosis], encoded by kasA (Rv2245)
84. a cis-delta19-3-oxo-C38:1-[acp] + NADPH + H+ => a cis-delta19-3-hydroxyC38:1-[acp] + NADP+ (EC 1.1.1.M9; RXN1G-1053)
   enzyme: cis-delta19-3-oxo-C38:1-[acp] reductase [Mycobacterium tuberculosis], encoded by fabG1 (MT1530)
85. a cis-delta19-3-hydroxyC38:1-[acp] => a trans-delta2-cis-delta19-C38:2-[acp] + H2O (EC 4.2.1.M1; RXN1G-1084)
   enzyme: cis-delta19-3-hydroxyC38:1-[acyl-carrier protein] dehydratase [Mycobacterium tuberculosis], encoded by hadA (Rv0635) + hadB (P96927)
86. a trans-delta2-cis-delta19-C38:2-[acp] + NADH + H+ => a cis-delta19-C38:1-[acp] + NAD+ (EC 1.3.1.118; RXN1G-1130)
   enzyme: trans-delta2-cis-delta19-C38:2-[acp]:NADH+ oxidoreductase [Mycobacterium tuberculosis], encoded by inhA (Rv1484)
87. a cis-delta19-C38:1-[acp] + a malonyl-[acp] + H+ => a cis-delta21-3-oxo-C40:1-[acp] + a soluble [acyl-carrier protein] + CO2 (EC 2.3.1.293; RXN1G-132)
   enzyme: cis-delta21-3-oxo-C40:1-[acyl-carrier protein] synthase [Mycobacterium tuberculosis], encoded by kasA (Rv2245)
88. a cis-delta21-3-oxo-C40:1-[acp] + NADPH + H+ => a cis-delta21-3-hydroxyC40:1-[acp] + NADP+ (EC 1.1.1.M9; RXN1G-287)
   enzyme: cis-delta21-3-oxo-C40:1-[acp] reductase [Mycobacterium tuberculosis], encoded by fabG1 (MT1530)
89. a cis-delta21-3-hydroxyC40:1-[acp] => a trans-delta2-cis-delta21-C40:2-[acp] + H2O (EC 4.2.1.M1; RXN1G-355)
   enzyme: cis-delta21-3-hydroxyC40:1-[acyl-carrier protein] dehydratase [Mycobacterium tuberculosis], encoded by hadA (Rv0635) + hadB (P96927)
90. a trans-delta2-cis-delta21-C40:2-[acp] => a cis,cis-delta3,21-C40:2-[acp] (EC 5.3.3.14; RXN1G-53)
   enzyme: trans-delta2-cis-delta21-C40:2-[acp] isomerase, gene not recorded (protein 2-trans-enoyl-ACP isomerase)
   enzyme: trans-delta2-cis-delta21-C40:2-[acyl-carrier protein] isomerase [Mycobacterium tuberculosis], encoded by echA10, echA11
91. a cis,cis-delta3,21-C40:2-[acp] + a malonyl-[acp] + H+ => a cis,cis-delta5,23-3-oxo-C42:2-[acp] + a soluble [acyl-carrier protein] + CO2 (EC 2.3.1.294; RXN1G-79)
   enzyme: cis,cis-delta5,23-3-oxo-C42:2-[acyl-carrier protein] synthase [Mycobacterium tuberculosis], encoded by kasB (Rv2246)
92. a cis,cis-delta5,23-3-oxo-C42:2-[acp] + NADPH + H+ => a cis,cis-delta5,23-3-hydroxyC42:2-[acp] + NADP+ (EC 1.1.1.M9; RXN1G-182)
   enzyme: cis,cis-delta5,23-3-oxo-C42:2-[acp] reductase [Mycobacterium tuberculosis], encoded by fabG1 (MT1530)
93. a cis,cis-delta5,23-3-hydroxyC42:2-[acp] => a trans-delta2-cis,cis-delta5,23-C42:3-[acp] + H2O (EC 4.2.1.M1; RXN1G-214)
   enzyme: cis,cis-delta5,23-3-hydroxyC42:2-[acyl-carrier protein] dehydratase [Mycobacterium tuberculosis], encoded by hadA (Rv0635) + hadB (P96927)
94. a trans-delta2-cis,cis-delta5,23-C42:3-[acp] + NADH + H+ => a cis,cis-delta5,23-C42:2-[acp] + NAD+ (EC 1.3.1.118; RXN1G-248)
   enzyme: trans-delta2-cis,cis-delta5,23-C42:3-[acp]:NADH+ oxidoreductase [Mycobacterium tuberculosis], encoded by inhA (Rv1484)
95. a cis,cis-delta5,23-C42:2-[acp] + a malonyl-[acp] + H+ => a cis,cis-delta7,25-3-oxo-C44:2-[acp] + a soluble [acyl-carrier protein] + CO2 (EC 2.3.1.294; RXN1G-334)
   enzyme: cis,cis-delta7,25-3-oxo-C44:2-[acyl-carrier protein] synthase [Mycobacterium tuberculosis], encoded by kasB (Rv2246)
96. a cis,cis-delta7,25-3-oxo-C44:2-[acp] + NADPH + H+ => a cis,cis-delta7,25-3-hydroxyC44:2-[acp] + NADP+ (EC 1.1.1.M9; RXN1G-384)
   enzyme: cis,cis-delta7,25-3-oxo-C44:2-[acp] reductase [Mycobacterium tuberculosis], encoded by fabG1 (MT1530)
97. a cis,cis-delta7,25-3-hydroxyC44:2-[acp] => a trans-delta2-cis,cis-delta7,25-C44:3-[acp] + H2O (EC 4.2.1.M1; RXN1G-425)
   enzyme: 3-cis,cis-delta7,25-3-hydroxyC44:2-[acyl-carrier protein] dehydratase [Mycobacterium tuberculosis], encoded by hadA (Rv0635) + hadB (P96927)
98. a trans-delta2-cis,cis-delta7,25-C44:3-[acp] + NADH + H+ => a cis,cis-delta7,25-C44:2-[acp] + NAD+ (EC 1.3.1.118; RXN1G-468)
   enzyme: trans-delta2-cis,cis-delta7,25-C44:3-[acp]:NADH+ oxidoreductase [Mycobacterium tuberculosis], encoded by inhA (Rv1484)
99. a cis,cis-delta7,25-C44:2-[acp] + a malonyl-[acp] + H+ => a cis,cis-delta9,27-3-oxo-C46:2-[acp] + a soluble [acyl-carrier protein] + CO2 (EC 2.3.1.294; RXN1G-557)
   enzyme: cis,cis-delta9,27-3-oxo-C46:2-[acyl-carrier protein] synthase [Mycobacterium tuberculosis], encoded by kasB (Rv2246)
100. a cis,cis-delta9,27-3-oxo-C46:2-[acp] + NADPH + H+ => a cis,cis-delta9,27-3-hydroxyC46:2-[acp] + NADP+ (EC 1.1.1.M9; RXN1G-613)
   enzyme: cis,cis-delta9,27-3-oxo-C46:2-[acp] reductase [Mycobacterium tuberculosis], encoded by fabG1 (MT1530)
101. a cis,cis-delta9,27-3-hydroxyC46:2-[acp] => a trans-delta2-cis,cis-delta9,27-C46:3-[acp] + H2O (EC 4.2.1.M2; RXN1G-645)
   enzyme: 3-cis,cis-delta9,27-3-hydroxyC46:2-[acyl-carrier protein] dehydratase [Mycobacterium tuberculosis], encoded by hadB (P96927) + hadC (Rv0637)
102. a trans-delta2-cis,cis-delta9,27-C46:3-[acp] + NADH + H+ => a cis,cis-delta9,27-C46:2-[acp] + NAD+ (EC 1.3.1.118; RXN1G-686)
   enzyme: trans-delta2-cis,cis-delta9,27-C46:3-[acp]:NADH+ oxidoreductase [Mycobacterium tuberculosis], encoded by inhA (Rv1484)
103. a cis,cis-delta9,27-C46:2-[acp] + a malonyl-[acp] + H+ => a cis,cis-delta11,29-3-oxo-C48:2-[acp] + a soluble [acyl-carrier protein] + CO2 (EC 2.3.1.294; RXN1G-818)
   enzyme: cis,cis-delta11,29-3-oxo-C48:2-[acyl-carrier protein] synthase [Mycobacterium tuberculosis], encoded by kasB (Rv2246)
104. a cis,cis-delta11,29-3-oxo-C48:2-[acp] + NADPH + H+ => a cis,cis-delta11,29-3-hydroxy C48:2-[acp] + NADP+ (EC 1.1.1.M9; RXN1G-853)
   enzyme: cis,cis-delta11,29-3-oxo-C48:2-[acp] reductase [Mycobacterium tuberculosis], encoded by fabG1 (MT1530)
105. a cis,cis-delta11,29-3-hydroxy C48:2-[acp] => a trans-delta2-cis,cis-delta11,29-C48:3-[acp] + H2O (EC 4.2.1.M2; RXN1G-884)
   enzyme: 3-cis,cis-delta11,29-3-hydroxyC48:2-[acyl-carrier protein] dehydratase [Mycobacterium tuberculosis], encoded by hadB (P96927) + hadC (Rv0637)
106. a trans-delta2-cis,cis-delta11,29-C48:3-[acp] + NADH + H+ => a cis,cis-delta11,29-C48:2-[acp] + NAD+ (EC 1.3.1.118; RXN1G-915)
   enzyme: trans-delta2-cis,cis-delta11,29-C48:3-[acp]:NADH+ oxidoreductase [Mycobacterium tuberculosis], encoded by inhA (Rv1484)
107. a cis,cis-delta11,29-C48:2-[acp] + a malonyl-[acp] + H+ => a cis,cis-delta13,31-3-oxo-C50:2-[acp] + a soluble [acyl-carrier protein] + CO2 (EC 2.3.1.294; RXN1G-1015)
   enzyme: cis,cis-delta13,31-3-oxo-C50:2-[acyl-carrier protein] synthase [Mycobacterium tuberculosis], encoded by kasB (Rv2246)
108. a cis,cis-delta13,31-3-oxo-C50:2-[acp] + NADPH + H+ => a cis,cis-delta13,31-3-hydroxy C50:2-[acp] + NADP+ (EC 1.1.1.M9; RXN1G-1050)
   enzyme: cis,cis-delta13,31-3-oxo-C50:2-[acp] reductase [Mycobacterium tuberculosis], encoded by fabG1 (MT1530)
109. a cis,cis-delta13,31-3-hydroxy C50:2-[acp] => a trans-delta2-cis,cis-delta13,31-C50:3-[acp] + H2O (EC 4.2.1.M2; RXN1G-1081)
   enzyme: 3-cis,cis-delta13,31-3-hydroxyC50:2-[acyl-carrier protein] dehydratase [Mycobacterium tuberculosis], encoded by hadB (P96927) + hadC (Rv0637)
110. a trans-delta2-cis,cis-delta13,31-C50:3-[acp] + NADH + H+ => a cis,cis-delta13,31-C50:2-[acp] + NAD+ (EC 1.3.1.118; RXN1G-1117)
   enzyme: trans-delta2-cis,cis-delta31,13-C50:3-[acp]:NADH+ oxidoreductase [Mycobacterium tuberculosis], encoded by inhA (Rv1484)
111. a cis,cis-delta13,31-C50:2-[acp] + a malonyl-[acp] + H+ => a cis,cis-delta15,33-3-oxo-C52:2-[acp] + a soluble [acyl-carrier protein] + CO2 (EC 2.3.1.294; RXN1G-1212)
   enzyme: cis,cis-delta15,33-3-oxo-C52:2-[acyl-carrier protein] synthase [Mycobacterium tuberculosis], encoded by kasB (Rv2246)
112. a cis,cis-delta15,33-3-oxo-C52:2-[acp] + NADPH + H+ => a cis,cis-delta15,33-3-hydroxy C52:2-[acp] + NADP+ (EC 1.1.1.M9; RXN1G-1247)
   enzyme: cis,cis-delta15,33-3-oxo-C52:2-[acp] reductase [Mycobacterium tuberculosis], encoded by fabG1 (MT1530)
113. a cis,cis-delta15,33-3-hydroxy C52:2-[acp] => a trans-delta2-cis,cis-delta15,33-C52:3-[acp] + H2O (EC 4.2.1.M2; RXN1G-1278)
   enzyme: 3-cis,cis-delta15,33-3-hydroxyC52:2-[acyl-carrier protein] dehydratase [Mycobacterium tuberculosis], encoded by hadB (P96927) + hadC (Rv0637)
114. a trans-delta2-cis,cis-delta15,33-C52:3-[acp] + NADH + H+ => a cis,cis-delta15,33-C52:2-[acp] + NAD+ (EC 1.3.1.118; RXN1G-1325)
   enzyme: trans-delta2-cis,cis-delta15,33-C52:3-[acp]:NADH+ oxidoreductase [Mycobacterium tuberculosis], encoded by inhA (Rv1484)
115. a cis,cis-delta15,33-C52:2-[acp] + a malonyl-[acp] + H+ => a cis,cis-delta17,35-3-oxo-C54:2-[acp] + a soluble [acyl-carrier protein] + CO2 (EC 2.3.1.294; RXN1G-94)
   enzyme: cis,cis-delta17,35-3-oxo-C54:2-[acyl-carrier protein] synthase [Mycobacterium tuberculosis], encoded by kasB (Rv2246)
116. a cis,cis-delta17,35-3-oxo-C54:2-[acp] + NADPH + H+ => a cis,cis-delta17,35-3-hydroxyC54:2-[acp] + NADP+ (EC 1.1.1.M9; RXN1G-184)
   enzyme: cis,cis-delta17,35-3-oxo-C54:2-[acp] reductase [Mycobacterium tuberculosis], encoded by fabG1 (MT1530)
117. a cis,cis-delta17,35-3-hydroxyC54:2-[acp] => a trans-delta2-cis,cis-delta17,35-C54:3-[acp] + H2O (EC 4.2.1.M2; RXN1G-220)
   enzyme: 3-cis,cis-delta17,35-3-hydroxyC54:2-[acyl-carrier protein] dehydratase [Mycobacterium tuberculosis], encoded by hadB (P96927) + hadC (Rv0637)
118. a trans-delta2-cis,cis-delta17,35-C54:3-[acp] + NADH + H+ => a cis,cis-delta17,35-C54:2-[acp] + NAD+ (EC 1.3.1.118; RXN1G-276)
   enzyme: trans-delta2-cis,cis-delta17,35-C54:3-[acp]:NADH+ oxidoreductase [Mycobacterium tuberculosis], encoded by inhA (Rv1484)
119. a cis,cis-delta17,35-C54:2-[acp] + a malonyl-[acp] + H+ => a cis,cis-delta19,37-3-oxo-C56:2-[acp] + a soluble [acyl-carrier protein] + CO2 (EC 2.3.1.294; RXN1G-374)
   enzyme: cis,cis-delta19,37-3-oxo-C56:2-[acyl-carrier protein] synthase [Mycobacterium tuberculosis], encoded by kasB (Rv2246)
120. a cis,cis-delta19,37-3-oxo-C56:2-[acp] + NADPH + H+ => a cis,cis-delta19,37-3-hydroxy-C56:2-[acp] + NADP+ (EC 1.1.1.M9; RXN1G-409)
   enzyme: cis,cis-delta19,37-3-oxo-C56:2-[acyl-carrier protein] reductase [Mycobacterium tuberculosis], encoded by fabG1 (MT1530)
121. a cis,cis-delta19,37-3-hydroxy-C56:2-[acp] => a trans-delta2-cis,cis-delta19,37-C56:3-[acp] + H2O (EC 4.2.1.M2; RXN1G-440)
   enzyme: 3-cis,cis-delta19,37-3-hydroxyC56:2-[acyl-carrier protein] dehydratase [Mycobacterium tuberculosis], encoded by hadB (P96927) + hadC (Rv0637)
122. a trans-delta2-cis,cis-delta19,37-C56:3-[acp] + NADH + H+ => a cis,cis-delta19-37-C56:2-[acp] + NAD+ (EC 1.3.1.118; RXN1G-471)
   enzyme: trans-delta2-cis,cis-delta19,37-C56:3-[acp]:NADH+ oxidoreductase [Mycobacterium tuberculosis], encoded by inhA (Rv1484)
123. a cis,cis-delta19-37-C56:2-[acp] + a malonyl-[acp] + H+ => a cis,cis-delta21,39-3-oxo-C58:2-[acp] + a soluble [acyl-carrier protein] + CO2 (EC 2.3.1.294; RXN1G-582)
   enzyme: cis,cis-delta21,39-3-oxo-C58:2-[acyl-carrier protein] synthase [Mycobacterium tuberculosis], encoded by kasB (Rv2246)
124. a cis,cis-delta21,39-3-oxo-C58:2-[acp] + NADPH + H+ => a cis,cis-delta21,39-3-hydroxyC58:2-[acp] + NADP+ (EC 1.1.1.M9; RXN1G-617)
   enzyme: cis,cis-delta21,39-3-oxoC58:2-[acp] reductase [Mycobacterium tuberculosis], encoded by fabG1 (MT1530)
125. a cis,cis-delta21,39-3-hydroxyC58:2-[acp] => a trans-delta2-cis,cis-delta21,39-C58:3-[acp] + H2O (EC 4.2.1.M2; RXN1G-648)
   enzyme: 3-cis-delta21,39-3-hydroxyC58:2-[acyl-carrier protein] dehydratase [Mycobacterium tuberculosis], encoded by hadB (P96927) + hadC (Rv0637)
126. a trans-delta2-cis,cis-delta21,39-C58:3-[acp] + NADH + H+ => a cis,cis-delta21,39-C58:2-[acp] + NAD+ (EC 1.3.1.118; RXN1G-679)
   enzyme: trans-delta2-cis,cis-delta21,39-C58:3-[acp]:NADH+ oxidoreductase [Mycobacterium tuberculosis], encoded by inhA (Rv1484)
127. S-adenosyl-L-methionine + a cis,cis-delta21,39-C58:2-[acp] + H2O => a cis-delta21-39-hydroxy-40-methyl-C59:1-[acp] + S-adenosyl-L-homocysteine + H+ (EC 2.1.1.-; RXN1G-3613)
   enzyme: cis-delta21-39-hydroxy-40-methyl-C59:1-[acp] synthase, gene not recorded (protein methoxymycolic acid synthase 4)
   enzyme: cis,cis-Δ21,39-C58:2-[acp] methyltransferase-hydroxylase [Mycobacterium tuberculosis], encoded by mmaA4
128. S-adenosyl-L-methionine + a cis-delta21-39-hydroxy-40-methyl-C59:1-[acp] => a trans-delta20-39-hydroxy-40-methyl-C60:1-[acp] + S-adenosyl-L-homocysteine + H+ (EC 2.1.1.-; RXN1G-3660)
   enzyme: trans-delta20-39-hydroxy-40-methyl-C60:1-[acp] synthase, gene not recorded (protein methoxy mycolic acid synthase 1)
   enzyme: cis-delta21-39-hydroxy-40-methyl-C59:1-[acp] synthase [Mycobacterium tuberculosis], encoded by mmaA1
129. a trans-delta20-39-hydroxy-40-methyl-C60:1-[acp] + an oxidized unknown electron carrier => a trans-delta20-39-oxo-40-methyl-C60:1-[acp] + a reduced unknown electron carrier (EC 1.1.-.-; RXN-15339)
   enzyme: trans-delta20-39-hydroxy-40-methyl-C60:1-[acp] oxidoreductase [Mycobacterium tuberculosis], encoded by Rv0161 (O07406)
130. a trans-delta20-39-oxo-40-methyl-C60:1-[acp] => a trans-keto-C61-meroacyl-[acp] (EC 2.1.1.-; RXN1G-3667)
   enzyme: trans-keto-C61-meroacyl-[acp] synthetase [Mycobacterium tuberculosis], encoded by cmaA2 (Rv0503c)
131. a trans-keto-C61-meroacyl-[acp] + ATP + H2O => a trans-keto-C61-meroacyl-adenylate + diphosphate + a soluble [acyl-carrier protein] (EC 6.2.1.-; RXN1G-4143)
   enzyme: trans-keto-C61-meroacyl-[acp] synthetase [Mycobacterium tuberculosis], encoded by fadD32 (Rv3801c)
132. a palmitoyl-[acp domain within a fatty acid synthase] + malonyl-CoA + H+ => a 3-oxooctadecanoyl-[acp domain within a fatty acid synthase] + CO2 + coenzyme A (EC 2.3.1.86; RXN3O-1803)
   enzyme: 3-oxo-acyl-[acyl-carrier protein] synthase (fatty acid synthase, alpha subunit), gene not recorded
   follows step 1, 9
133. a 3-oxooctadecanoyl-[acp domain within a fatty acid synthase] + NADPH + H+ => a (3R)-3-hydroxyoctadecanoyl-[acp domain within a fatty acid synthase] + NADP+ (EC 2.3.1.86; RXN-20769)
   enzyme: 3-oxoacyl-[acyl-carrier protein] reductase (fatty acid synthase, alpha subunit), gene not recorded
134. a (3R)-3-hydroxyoctadecanoyl-[acp domain within a fatty acid synthase] => a (2E)-octadec-2-enoyl-[acp domain within a fatty acid synthase] + H2O (EC 2.3.1.86; RXN-20770)
   enzyme: (3R)-3-hydroxyacyl-[acyl-carrier protein] dehydratase (fatty acid synthase, beta subunit), gene not recorded
135. a (2E)-octadec-2-enoyl-[acp domain within a fatty acid synthase] + NADPH + H+ => a stearoyl-[acp domain within a fatty acid synthase] + NADP+ (EC 2.3.1.86; RXN3O-5293)
   enzyme: trans-2,3-dehydroacyl-[acyl-carrier protein] reductase (fatty acid synthase, beta subunit), gene not recorded
136. a stearoyl-[acp domain within a fatty acid synthase] + malonyl-CoA + H+ => a 3-oxoicosanoyl-[acp domain within a fatty acid synthase] + CO2 + coenzyme A (EC 2.3.1.86; RXN-21719)
   enzyme: 3-oxoacyl-[acp] synthase (type I fatty acid synthase), gene not recorded
   follows step 1
137. a 3-oxoicosanoyl-[acp domain within a fatty acid synthase] + NADPH + H+ => a (3R)-3-hydroxyicosanoyl-[acp domain within a fatty acid synthase] + NADP+ (EC 2.3.1.86; RXN-21720)
   enzyme: 3-oxoacyl-[acp] reductase (type I fatty acid synthase), gene not recorded
138. a (3R)-3-hydroxyicosanoyl-[acp domain within a fatty acid synthase] => a (2E)-icos-2-enoyl-[acp domain within a fatty acid synthase] + H2O (EC 2.3.1.86; RXN-21721)
   enzyme: (R)-3-hydroxyhexanoyl-[acp] dehydratase (type I fatty acid synthase), gene not recorded
139. a (2E)-icos-2-enoyl-[acp domain within a fatty acid synthase] + NADPH + H+ => an icosanoyl-[acp domain within a fatty acid synthase] + NADP+ (EC 2.3.1.86; RXN-21722)
   enzyme: trans-2,3-dehydroacyl-[acp] reductase (type I fatty acid synthase), gene not recorded
140. an icosanoyl-[acp domain within a fatty acid synthase] + malonyl-CoA + H+ => a 3-oxodocosanoyl-[acp domain within a fatty acid synthase] + CO2 + coenzyme A (EC 2.3.1.86; RXN-21723)
   enzyme: 3-oxoacyl-[acp] synthase (type I fatty acid synthase), gene not recorded
   follows step 1
141. a 3-oxodocosanoyl-[acp domain within a fatty acid synthase] + NADPH + H+ => a (3R)-3-hydroxydocosanoyl-[acp domain within a fatty acid synthase] + NADP+ (EC 2.3.1.86; RXN-21724)
   enzyme: 3-oxoacyl-[acp] reductase (type I fatty acid synthase), gene not recorded
142. a (3R)-3-hydroxydocosanoyl-[acp domain within a fatty acid synthase] => a (2E)-docos-2-enoyl-[acp domain within a fatty acid synthase] + H2O (EC 2.3.1.86; RXN-21725)
   enzyme: (R)-3-hydroxyhexanoyl-[acp] dehydratase (type I fatty acid synthase), gene not recorded
143. a (2E)-docos-2-enoyl-[acp domain within a fatty acid synthase] + NADPH + H+ => a docosanoyl-[acp domain within a fatty acid synthase] + NADP+ (EC 2.3.1.86; RXN-21726)
   enzyme: trans-2,3-dehydroacyl-[acp] reductase (type I fatty acid synthase), gene not recorded
144. a docosanoyl-[acp domain within a fatty acid synthase] + malonyl-CoA + H+ => a 3-oxotetracosanoyl-[acp domain within a fatty acid synthase] + CO2 + coenzyme A (EC 2.3.1.86; RXN1G-499)
   enzyme: 3-oxo-lignoceroyl-[acyl-carrier protein] synthase [Mycobacterium tuberculosis], encoded by fas (P95029)
   follows step 1
145. a 3-oxotetracosanoyl-[acp domain within a fatty acid synthase] + NADPH + H+ => a (3R)-3-hydroxytetracosanoyl-[acp domain within a fatty acid synthase] + NADP+ (EC 2.3.1.86; RXN1G-508)
   enzyme: 3-oxo-lignoceroyl-[acyl-carrier protein] reductase [Mycobacterium tuberculosis], encoded by fas (P95029)
146. a (3R)-3-hydroxytetracosanoyl-[acp domain within a fatty acid synthase] => a (2E)-tetracos-2-enoyl-[acp domain within a fatty acid synthase] + H2O (EC 2.3.1.86; RXN1G-517)
   enzyme: (R)-3-hydroxyhexanoyl-[acp] dehydratase (type I fatty acid synthase) [Mycobacterium tuberculosis], encoded by fas (P95029)
147. a (2E)-tetracos-2-enoyl-[acp domain within a fatty acid synthase] + NADH + H+ => a lignoceroyl-[acp domain within a fatty acid synthase] + NAD+ (EC 2.3.1.86; RXN1G-526)
   enzyme: trans-tetracos-2-enoyl-[acyl-carrier protein] reductase [Mycobacterium tuberculosis], encoded by fas (P95029)
148. a lignoceroyl-[acp domain within a fatty acid synthase] + malonyl-CoA + H+ => a 3-oxohexacosanoyl-[acp domain within a fatty acid synthase] + coenzyme A + CO2 (EC 2.3.1.86; RXN-10059)
   enzyme: 3-oxoacyl-[acp] synthase (type I fatty acid synthase) [Mycobacterium tuberculosis], encoded by fas (P95029)
   follows step 1
149. a 3-oxohexacosanoyl-[acp domain within a fatty acid synthase] + NADPH + H+ => a (3R)-3-hydroxyhexacosanoyl-[acp domain within a fatty acid synthase] + NADP+ (EC 2.3.1.86; RXN-10060)
   enzyme: 3-oxoacyl-[acp] reductase (type I fatty acid synthase) [Mycobacterium tuberculosis], encoded by fas (P95029)
150. a (3R)-3-hydroxyhexacosanoyl-[acp domain within a fatty acid synthase] => a (2E)-hexacos-2-enoyl-[acp domain within a fatty acid synthase] + H2O (EC 2.3.1.86; RXN-10061)
   enzyme: 3-hydroxycerotyl-[acp] dehydrase [Mycobacterium tuberculosis], encoded by fas (P95029)
151. a (2E)-hexacos-2-enoyl-[acp domain within a fatty acid synthase] + NADPH + H+ => a cerotoyl-[acp domain within a fatty acid synthase] + NADP+ (EC 2.3.1.86; RXN-10062)
   enzyme: trans-hexacos-2-enoyl-[acp] reductase [Mycobacterium tuberculosis], encoded by fas (P95029)
152. a cerotoyl-[acp domain within a fatty acid synthase] + coenzyme A => cerotoyl-CoA + an [acyl carrier protein] domain within a fatty acid synthase (EC 2.3.1.86; RXN1G-536)
   enzyme: cerotoyl-[acyl-carrier protein] reductase [Mycobacterium tuberculosis], encoded by fas (P95029)
153. ATP + cerotoyl-CoA + hydrogencarbonate => 2-carboxy-cerotoyl-CoA + ADP + phosphate + H+ (EC 6.4.1.3; RXN1G-4355)
   enzyme: cerotoyl-CoA carboxylase [Mycobacterium tuberculosis], encoded by accD5 (Rv3280), accD4 (Rv3799c)
154. a trans-keto-C61-meroacyl-adenylate + 2-carboxy-cerotoyl-CoA + polyketide synthase PKS13 => a 3-oxo-C87-trans-keto-mycolate-[pks13] + CO2 + coenzyme A + AMP (EC 2.3.1.-; RXN1G-297)
   enzyme: trans-keto-meroacyl-AMP:2-carboxyl-cerotoyl-CoA 4'-phosphopentetheinyl transferase, gene not recorded
   follows step 131, 212, 218, 174, 166, 160
155. a 3-oxo-C87-trans-keto-mycolate-[pks13] + a reduced unknown electron carrier => a C87-trans-keto-mycolate-[pks13] + an oxidized unknown electron carrier (EC 1.1.-.-; RXN1G-1530)
   enzyme: 3-oxo-C87-trans-keto-mycolate-[pks13] reductase [Mycobacterium tuberculosis], encoded by Rv2509 (O01672)
156. 6-O-mycolyl-β-D-mannopyranosyl-1-phosphoheptaprenol + α,α-trehalose 6-phosphate => 6-O-α-mycolyl-trehalose 6-phosphate + D-mannopyranosyl-1-phosphoheptaprenol (RXN1G-807)
   enzyme: 6-O-mycolyl-β-D-mannopyranosyl-1-phosphoheptaprenol:trehalose 6-phosphate mycolyltransferase [Mycobacterium tuberculosis], encoded by lpqX (L7N5J8)
   follows step 212
157. 6-O-trans-methoxy-mycolyl-β-D-mannopyranosyl-1-phosphoheptaprenol + α,α-trehalose 6-phosphate => 6-O-trans-methoxy-mycolyl-trehalose 6-phosphate + D-mannopyranosyl-1-phosphoheptaprenol (RXN1G-809)
   enzyme: 6-O-trans-methoxy-mycolyl-β-D-mannopyranosyl-1-phosphoheptaprenol:trehalose 6-phosphate mycolyltransferase [Mycobacterium tuberculosis], encoded by lpqX (L7N5J8)
   follows step 174
158. 6-O-cis-keto-mycolyl-β-D-mannopyranosyl-1-phosphoheptaprenol + α,α-trehalose 6-phosphate => 6-O-cis-keto-mycolyl-trehalose 6-phosphate + D-mannopyranosyl-1-phosphoheptaprenol (RXN1G-810)
   enzyme: 6-O-cis-keto-mycolyl-β-D-mannopyranosyl-1-phosphoheptaprenol:trehalose 6-phosphate mycolyltransferase [Mycobacterium tuberculosis], encoded by lpqX (L7N5J8)
   follows step 166
159. 6-O-trans-keto-mycolyl-β-D-mannopyranosyl-1-phosphoheptaprenol + α,α-trehalose 6-phosphate => 6-O-trans-keto-mycolyl-trehalose 6-phosphate + D-mannopyranosyl-1-phosphoheptaprenol (RXN1G-811)
   enzyme: 6-O-trans-keto-mycolyl-β-D-mannopyranosyl-1-phosphoheptaprenol:trehalose 6-phosphate mycolyltransferase [Mycobacterium tuberculosis], encoded by lpqX (L7N5J8)
   follows step 160
160. a C87-trans-keto-mycolate-[pks13] + D-mannopyranosyl-1-phosphoheptaprenol => 6-O-trans-keto-mycolyl-β-D-mannopyranosyl-1-phosphoheptaprenol + polyketide synthase PKS13 (RXN1G-292)
   enzyme: C87-trans-keto-mycolate-[pks13-c-ppb] mycolyltransferase, gene not recorded (protein Rv3802c lipase/thioesterase)
   enzyme: C87-trans-keto-mycolate O-mycolyltransferase [Mycobacterium tuberculosis], encoded by Rv3802c
   follows step 155, 156, 219, 157, 158
161. a cis-delta21-39-hydroxy-40-methyl-C59:1-[acp] + an oxidized unknown electron carrier => a cis-delta21-39-oxo-40-methyl-C59:1-[acp] + a reduced unknown electron carrier (EC 1.1.1.-; RXN-15338)
   enzyme: cis-delta21-39-hydroxy-40-methyl-C59:1-[acp] oxidoreductase [Mycobacterium tuberculosis], encoded by Rv0161 (O07406)
   follows step 127
162. S-adenosyl-L-methionine + a cis-delta21-39-oxo-40-methyl-C59:1-[acp] => a cis-keto-C60-meroacyl-[acp] + S-adenosyl-L-homocysteine + H+ (EC 2.1.1.79; RXN1G-3641)
   enzyme: cis-keto-C60-meroacyl-[acp] synthase [Mycobacterium tuberculosis], encoded by mmaA2 (Rv0644c)
163. a cis-keto-C60-meroacyl-[acp] + ATP + H2O => a cis-keto-C60-meroacyl-adenylate + diphosphate + a soluble [acyl-carrier protein] (EC 6.2.1.-; RXN1G-4142)
   enzyme: cis-keto-C60-meroacyl-[acp] synthetase [Mycobacterium tuberculosis], encoded by fadD32 (Rv3801c)
164. a cis-keto-C60-meroacyl-adenylate + 2-carboxy-cerotoyl-CoA + polyketide synthase PKS13 => a 3-oxo-C86-cis-keto-mycolate-[pks13] + CO2 + coenzyme A + AMP (EC 2.3.1.-; RXN1G-296)
   enzyme: cis-keto-meroacyl-AMP:2-carboxyl-cerotoyl-CoA 4'-phosphopentetheinyl transferase, gene not recorded
   follows step 153, 212, 218, 174, 166, 160
